MNXR179060: TRANS-RXNBWI-115383.ce

Reaction: Oligosaccharides [side 1] = Oligosaccharides [side 2]
Mass and charge balanced. Transport between compartments.

The same reaction in each source database:
- ModelSEED rxn29876 (TRANS-RXNBWI-115383.ce): Oligosaccharides [outside] = Oligosaccharides [inside]
